MNXR120025: reaction in the MetaNetX namespace

Reaction: NAD(P) (MNXM137) + 2 e(-) (MNXM861) = NAD(P)H (MNXM162231)
Not balanced or not checked.

The same reaction in each source database:
- MetaCyc RXN-16333: NAD(P)+ + H+ + 2 E- => NAD(P)H
- MetaCyc RXN-21272: NAD(P)+ + H+ + 2 E- => NAD(P)H
- ModelSEED rxn48006: H+ + 2 e- + NAD-P-OR-NOP = NADH-P-OR-NOP
